diisononyl phthalate (part 4 of 8)
Mus musculus, Comparative Toxicogenomics Database, MeSH C012125

- [bisphenol A co-treated with Diethylhexyl Phthalate co-treated with diethyl phthalate co-treated with diisononyl phthalate co-treated with di-n-octyl phthalate co-treated with Dibutyl Phthalate co-treated with butylbenzyl phthalate co-treated with diisodecyl phthalate] results in increased expression of HSPA5 mRNA (PMID 37364641)
- [bisphenol A co-treated with Diethylhexyl Phthalate co-treated with diethyl phthalate co-treated with diisononyl phthalate co-treated with di-n-octyl phthalate co-treated with Dibutyl Phthalate co-treated with butylbenzyl phthalate co-treated with diisodecyl phthalate] results in increased expression of HSPA5 protein (PMID 37364641)
- [diethyl phthalate co-treated with Diethylhexyl Phthalate co-treated with diisononyl phthalate co-treated with Dibutyl Phthalate co-treated with diisobutyl phthalate co-treated with butylbenzyl phthalate] affects the expression of HSPB8 mRNA (PMID 39150890)
- [diethyl phthalate co-treated with Diethylhexyl Phthalate co-treated with diisononyl phthalate co-treated with Dibutyl Phthalate co-treated with diisobutyl phthalate co-treated with butylbenzyl phthalate] affects the expression of HSPD1 mRNA (PMID 39150890)
- [diethyl phthalate co-treated with Diethylhexyl Phthalate co-treated with diisononyl phthalate co-treated with Dibutyl Phthalate co-treated with diisobutyl phthalate co-treated with butylbenzyl phthalate] affects the expression of HTRA1 mRNA (PMID 39150890)
- [diethyl phthalate co-treated with Diethylhexyl Phthalate co-treated with diisononyl phthalate co-treated with Dibutyl Phthalate co-treated with diisobutyl phthalate co-treated with butylbenzyl phthalate] affects the expression of IDH3A mRNA (PMID 39150890)
- [diethyl phthalate co-treated with Diethylhexyl Phthalate co-treated with diisononyl phthalate co-treated with Dibutyl Phthalate co-treated with diisobutyl phthalate co-treated with butylbenzyl phthalate] affects the expression of IDI1-PS1 mRNA (PMID 39150890)
- [diethyl phthalate co-treated with Diethylhexyl Phthalate co-treated with diisononyl phthalate co-treated with Dibutyl Phthalate co-treated with diisobutyl phthalate co-treated with butylbenzyl phthalate] affects the expression of IER2 mRNA (PMID 39150890)
- [diethyl phthalate co-treated with Diethylhexyl Phthalate co-treated with Dibutyl Phthalate co-treated with diisobutyl phthalate co-treated with diisononyl phthalate co-treated with butylbenzyl phthalate] affects the expression of and affects the secretion of IFNG protein (PMID 38954831)
- [Formaldehyde co-treated with diisononyl phthalate] promotes the reaction [OVAL protein results in decreased secretion of IFNG protein] (PMID 29758289)
- [diethyl phthalate co-treated with Diethylhexyl Phthalate co-treated with Dibutyl Phthalate co-treated with diisobutyl phthalate co-treated with diisononyl phthalate co-treated with butylbenzyl phthalate] results in decreased secretion of IGFBP2 protein (PMID 38954831)
- [diethyl phthalate co-treated with Diethylhexyl Phthalate co-treated with diisononyl phthalate co-treated with Dibutyl Phthalate co-treated with diisobutyl phthalate co-treated with butylbenzyl phthalate] affects the expression of IGFBP5 mRNA (PMID 39150890)
- [diethyl phthalate co-treated with Diethylhexyl Phthalate co-treated with Dibutyl Phthalate co-treated with diisobutyl phthalate co-treated with diisononyl phthalate co-treated with butylbenzyl phthalate] results in decreased secretion of IGFBP6 protein (PMID 38954831)
- [diethyl phthalate co-treated with Diethylhexyl Phthalate co-treated with diisononyl phthalate co-treated with Dibutyl Phthalate co-treated with diisobutyl phthalate co-treated with butylbenzyl phthalate] affects the expression of IGTP mRNA (PMID 39150890)
- [bisphenol A co-treated with Diethylhexyl Phthalate co-treated with Dibutyl Phthalate co-treated with butylbenzyl phthalate co-treated with diethyl phthalate co-treated with di-n-octyl phthalate co-treated with diisodecyl phthalate co-treated with diisononyl phthalate] results in decreased expression of IL10 mRNA (PMID 35739755)
- 2-(1,3-dimethyl-2,6-dioxo-1,2,3,6-tetrahydro-7H-purin-7-yl)-N-(4-isopropylphenyl)acetamide inhibits the reaction [diisononyl phthalate promotes the reaction [Fluorescein-5-isothiocyanate results in increased expression of IL13 protein]] (PMID 28240277)
- [bisphenol A co-treated with Diethylhexyl Phthalate co-treated with Dibutyl Phthalate co-treated with butylbenzyl phthalate co-treated with diethyl phthalate co-treated with di-n-octyl phthalate co-treated with diisodecyl phthalate co-treated with diisononyl phthalate] results in decreased expression of IL13 mRNA (PMID 35739755)
- [diethyl phthalate co-treated with Diethylhexyl Phthalate co-treated with Dibutyl Phthalate co-treated with diisobutyl phthalate co-treated with diisononyl phthalate co-treated with butylbenzyl phthalate] affects the expression of and affects the secretion of IL13 protein (PMID 38954831)
- diisononyl phthalate promotes the reaction [Fluorescein-5-isothiocyanate results in increased expression of IL13 protein] (PMID 28240277)
- [Formaldehyde co-treated with diisononyl phthalate] promotes the reaction [OVAL protein results in increased secretion of IL13 protein] (PMID 29758289)
- dehydroxymethylepoxyquinomicin inhibits the reaction [[Formaldehyde co-treated with diisononyl phthalate] promotes the reaction [OVAL protein results in increased secretion of [IL17A protein binds to IL17F protein]]] (PMID 29758289)
- [Formaldehyde co-treated with diisononyl phthalate] promotes the reaction [OVAL protein results in increased secretion of [IL17A protein binds to IL17F protein]] (PMID 29758289)
- [diethyl phthalate co-treated with Dibutyl Phthalate co-treated with diisobutyl phthalate co-treated with Diethylhexyl Phthalate co-treated with butylbenzyl phthalate co-treated with diisononyl phthalate] results in increased expression of IL1B mRNA (PMID 37021957)
- [bisphenol A co-treated with Diethylhexyl Phthalate co-treated with Dibutyl Phthalate co-treated with butylbenzyl phthalate co-treated with diethyl phthalate co-treated with di-n-octyl phthalate co-treated with diisodecyl phthalate co-treated with diisononyl phthalate] results in decreased expression of IL4 mRNA (PMID 35739755)
- diisononyl phthalate promotes the reaction [Fluorescein-5-isothiocyanate results in increased expression of IL4 protein] (PMID 27863430)
- [Formaldehyde co-treated with diisononyl phthalate] promotes the reaction [OVAL protein results in increased secretion of IL4 protein] (PMID 29758289)
- pyrrolidine dithiocarbamic acid inhibits the reaction [diisononyl phthalate promotes the reaction [Fluorescein-5-isothiocyanate results in increased expression of IL4 protein]] (PMID 27863430)
- diisononyl phthalate promotes the reaction [Fluorescein-5-isothiocyanate results in increased expression of IL5 protein] (PMID 27863430)
- [Formaldehyde co-treated with diisononyl phthalate] promotes the reaction [OVAL protein results in increased secretion of IL5 protein] (PMID 29758289)
- pyrrolidine dithiocarbamic acid inhibits the reaction [diisononyl phthalate promotes the reaction [Fluorescein-5-isothiocyanate results in increased expression of IL5 protein]] (PMID 27863430)
- 2-(1,3-dimethyl-2,6-dioxo-1,2,3,6-tetrahydro-7H-purin-7-yl)-N-(4-isopropylphenyl)acetamide inhibits the reaction [diisononyl phthalate promotes the reaction [Fluorescein-5-isothiocyanate results in increased expression of IL6 protein]] (PMID 28240277)
- [bisphenol A co-treated with Diethylhexyl Phthalate co-treated with Dibutyl Phthalate co-treated with butylbenzyl phthalate co-treated with diethyl phthalate co-treated with di-n-octyl phthalate co-treated with diisodecyl phthalate co-treated with diisononyl phthalate] results in increased expression of IL6 mRNA (PMID 35739755)
- dehydroxymethylepoxyquinomicin inhibits the reaction [[Formaldehyde co-treated with diisononyl phthalate] promotes the reaction [OVAL protein results in increased secretion of IL6 protein]] (PMID 29758289)
- diisononyl phthalate promotes the reaction [Fluorescein-5-isothiocyanate results in increased expression of IL6 protein] (PMID 28240277)
- [Formaldehyde co-treated with diisononyl phthalate] promotes the reaction [OVAL protein results in increased secretion of IL6 protein] (PMID 29758289)
- [diethyl phthalate co-treated with Diethylhexyl Phthalate co-treated with diisononyl phthalate co-treated with Dibutyl Phthalate co-treated with diisobutyl phthalate co-treated with butylbenzyl phthalate] affects the expression of INPP5J mRNA (PMID 39150890)
- [diethyl phthalate co-treated with Diethylhexyl Phthalate co-treated with diisononyl phthalate co-treated with Dibutyl Phthalate co-treated with diisobutyl phthalate co-treated with butylbenzyl phthalate] affects the expression of IRF2BP2 mRNA (PMID 39150890)
- [diethyl phthalate co-treated with Diethylhexyl Phthalate co-treated with diisononyl phthalate co-treated with Dibutyl Phthalate co-treated with diisobutyl phthalate co-treated with butylbenzyl phthalate] affects the expression of IRGM1 mRNA (PMID 39150890)
- [diethyl phthalate co-treated with Diethylhexyl Phthalate co-treated with diisononyl phthalate co-treated with Dibutyl Phthalate co-treated with diisobutyl phthalate co-treated with butylbenzyl phthalate] affects the expression of IRGM2 mRNA (PMID 39150890)
- [diethyl phthalate co-treated with Diethylhexyl Phthalate co-treated with diisononyl phthalate co-treated with Dibutyl Phthalate co-treated with diisobutyl phthalate co-treated with butylbenzyl phthalate] affects the expression of IRGQ mRNA (PMID 39150890)
- [diethyl phthalate co-treated with Diethylhexyl Phthalate co-treated with diisononyl phthalate co-treated with Dibutyl Phthalate co-treated with diisobutyl phthalate co-treated with butylbenzyl phthalate] affects the expression of ISG15 mRNA (PMID 39150890)
- [diethyl phthalate co-treated with Diethylhexyl Phthalate co-treated with diisononyl phthalate co-treated with Dibutyl Phthalate co-treated with diisobutyl phthalate co-treated with butylbenzyl phthalate] affects the expression of ITGA11 mRNA (PMID 39150890)
- [diethyl phthalate co-treated with Diethylhexyl Phthalate co-treated with diisononyl phthalate co-treated with Dibutyl Phthalate co-treated with diisobutyl phthalate co-treated with butylbenzyl phthalate] affects the expression of ITGA2 mRNA (PMID 39150890)
- [diethyl phthalate co-treated with Diethylhexyl Phthalate co-treated with diisononyl phthalate co-treated with Dibutyl Phthalate co-treated with diisobutyl phthalate co-treated with butylbenzyl phthalate] affects the expression of ITGA7 mRNA (PMID 39150890)
- [diethyl phthalate co-treated with Diethylhexyl Phthalate co-treated with diisononyl phthalate co-treated with Dibutyl Phthalate co-treated with diisobutyl phthalate co-treated with butylbenzyl phthalate] affects the expression of ITGB3 mRNA (PMID 39150890)
- [diethyl phthalate co-treated with Diethylhexyl Phthalate co-treated with diisononyl phthalate co-treated with Dibutyl Phthalate co-treated with diisobutyl phthalate co-treated with butylbenzyl phthalate] affects the expression of ITIH5 mRNA (PMID 39150890)
- [diethyl phthalate co-treated with Diethylhexyl Phthalate co-treated with diisononyl phthalate co-treated with Dibutyl Phthalate co-treated with diisobutyl phthalate co-treated with butylbenzyl phthalate] affects the expression of ITPRIP mRNA (PMID 39150890)
- [diethyl phthalate co-treated with Diethylhexyl Phthalate co-treated with diisononyl phthalate co-treated with Dibutyl Phthalate co-treated with diisobutyl phthalate co-treated with butylbenzyl phthalate] affects the expression of JAG1 mRNA (PMID 39150890)
- [diethyl phthalate co-treated with Diethylhexyl Phthalate co-treated with diisononyl phthalate co-treated with Dibutyl Phthalate co-treated with diisobutyl phthalate co-treated with butylbenzyl phthalate] affects the expression of JUNB mRNA (PMID 39150890)
- [diethyl phthalate co-treated with Diethylhexyl Phthalate co-treated with diisononyl phthalate co-treated with Dibutyl Phthalate co-treated with diisobutyl phthalate co-treated with butylbenzyl phthalate] affects the expression of KANK4 mRNA (PMID 39150890)
- [diethyl phthalate co-treated with Diethylhexyl Phthalate co-treated with diisononyl phthalate co-treated with Dibutyl Phthalate co-treated with diisobutyl phthalate co-treated with butylbenzyl phthalate] affects the expression of KBTBD11 mRNA (PMID 39150890)
- [diethyl phthalate co-treated with Diethylhexyl Phthalate co-treated with diisononyl phthalate co-treated with Dibutyl Phthalate co-treated with diisobutyl phthalate co-treated with butylbenzyl phthalate] affects the expression of KCTD10 mRNA (PMID 39150890)
- [diethyl phthalate co-treated with Diethylhexyl Phthalate co-treated with diisononyl phthalate co-treated with Dibutyl Phthalate co-treated with diisobutyl phthalate co-treated with butylbenzyl phthalate] affects the expression of KCTD11 mRNA (PMID 39150890)
- [diethyl phthalate co-treated with Diethylhexyl Phthalate co-treated with diisononyl phthalate co-treated with Dibutyl Phthalate co-treated with diisobutyl phthalate co-treated with butylbenzyl phthalate] affects the expression of KDELR3 mRNA (PMID 39150890)
- [diethyl phthalate co-treated with Diethylhexyl Phthalate co-treated with diisononyl phthalate co-treated with Dibutyl Phthalate co-treated with diisobutyl phthalate co-treated with butylbenzyl phthalate] affects the expression of KIF5C mRNA (PMID 39150890)
- [diethyl phthalate co-treated with Diethylhexyl Phthalate co-treated with diisononyl phthalate co-treated with Dibutyl Phthalate co-treated with diisobutyl phthalate co-treated with butylbenzyl phthalate] affects the expression of KLF11 mRNA (PMID 39150890)
- [diethyl phthalate co-treated with Diethylhexyl Phthalate co-treated with diisononyl phthalate co-treated with Dibutyl Phthalate co-treated with diisobutyl phthalate co-treated with butylbenzyl phthalate] affects the expression of KMT5A mRNA (PMID 39150890)
- [diethyl phthalate co-treated with Diethylhexyl Phthalate co-treated with diisononyl phthalate co-treated with Dibutyl Phthalate co-treated with diisobutyl phthalate co-treated with butylbenzyl phthalate] affects the expression of KRT18 mRNA (PMID 39150890)
- [diethyl phthalate co-treated with Diethylhexyl Phthalate co-treated with diisononyl phthalate co-treated with Dibutyl Phthalate co-treated with diisobutyl phthalate co-treated with butylbenzyl phthalate] affects the expression of LAPTM5 mRNA (PMID 39150890)
- [diethyl phthalate co-treated with Diethylhexyl Phthalate co-treated with diisononyl phthalate co-treated with Dibutyl Phthalate co-treated with diisobutyl phthalate co-treated with butylbenzyl phthalate] affects the expression of LATS2 mRNA (PMID 39150890)
- [diethyl phthalate co-treated with Diethylhexyl Phthalate co-treated with Dibutyl Phthalate co-treated with diisobutyl phthalate co-treated with diisononyl phthalate co-treated with butylbenzyl phthalate] results in decreased secretion of LCN2 protein (PMID 38954831)
- [bisphenol A co-treated with Diethylhexyl Phthalate co-treated with Dibutyl Phthalate co-treated with butylbenzyl phthalate co-treated with diethyl phthalate co-treated with di-n-octyl phthalate co-treated with diisodecyl phthalate co-treated with diisononyl phthalate] results in increased expression of LDLR mRNA (PMID 35739755)
- [diethyl phthalate co-treated with Diethylhexyl Phthalate co-treated with Dibutyl Phthalate co-treated with diisobutyl phthalate co-treated with diisononyl phthalate co-treated with butylbenzyl phthalate] results in decreased secretion of LEP protein (PMID 38954831)
- [diethyl phthalate co-treated with Diethylhexyl Phthalate co-treated with diisononyl phthalate co-treated with Dibutyl Phthalate co-treated with diisobutyl phthalate co-treated with butylbenzyl phthalate] affects the expression of LGR4 mRNA (PMID 39150890)
- [diethyl phthalate co-treated with Diethylhexyl Phthalate co-treated with diisononyl phthalate co-treated with Dibutyl Phthalate co-treated with diisobutyl phthalate co-treated with butylbenzyl phthalate] affects the expression of LGR6 mRNA (PMID 39150890)
- [bisphenol A co-treated with Diethylhexyl Phthalate co-treated with diethyl phthalate co-treated with diisononyl phthalate co-treated with di-n-octyl phthalate co-treated with Dibutyl Phthalate co-treated with butylbenzyl phthalate co-treated with diisodecyl phthalate] results in increased secretion of LHB protein (PMID 37364641)
- [diethyl phthalate co-treated with Dibutyl Phthalate co-treated with Diethylhexyl Phthalate co-treated with butylbenzyl phthalate co-treated with diisobutyl phthalate co-treated with diisononyl phthalate] results in decreased secretion of LHB protein (PMID 37839492)
- [diethyl phthalate co-treated with Diethylhexyl Phthalate co-treated with diisononyl phthalate co-treated with Dibutyl Phthalate co-treated with diisobutyl phthalate co-treated with butylbenzyl phthalate] affects the expression of LIPE mRNA (PMID 39150890)
- [diethyl phthalate co-treated with Diethylhexyl Phthalate co-treated with diisononyl phthalate co-treated with Dibutyl Phthalate co-treated with diisobutyl phthalate co-treated with butylbenzyl phthalate] affects the expression of LPCAT1 mRNA (PMID 39150890)
- [diethyl phthalate co-treated with Diethylhexyl Phthalate co-treated with diisononyl phthalate co-treated with Dibutyl Phthalate co-treated with diisobutyl phthalate co-treated with butylbenzyl phthalate] affects the expression of LPIN1 mRNA (PMID 39150890)
- [diethyl phthalate co-treated with Diethylhexyl Phthalate co-treated with Dibutyl Phthalate co-treated with diisononyl phthalate co-treated with diisobutyl phthalate co-treated with butylbenzyl phthalate] results in increased expression of LPL mRNA (PMID 30768133)
- [diethyl phthalate co-treated with Diethylhexyl Phthalate co-treated with diisononyl phthalate co-treated with Dibutyl Phthalate co-treated with diisobutyl phthalate co-treated with butylbenzyl phthalate] affects the expression of LPL mRNA (PMID 39150890)
- [diethyl phthalate co-treated with Diethylhexyl Phthalate co-treated with diisononyl phthalate co-treated with Dibutyl Phthalate co-treated with diisobutyl phthalate co-treated with butylbenzyl phthalate] affects the expression of LRATD1 mRNA (PMID 39150890)
- [diethyl phthalate co-treated with Diethylhexyl Phthalate co-treated with diisononyl phthalate co-treated with Dibutyl Phthalate co-treated with diisobutyl phthalate co-treated with butylbenzyl phthalate] affects the expression of LRG1 mRNA (PMID 39150890)
- [diethyl phthalate co-treated with Diethylhexyl Phthalate co-treated with diisononyl phthalate co-treated with Dibutyl Phthalate co-treated with diisobutyl phthalate co-treated with butylbenzyl phthalate] affects the expression of LRTM2 mRNA (PMID 39150890)
- [bisphenol A co-treated with Diethylhexyl Phthalate co-treated with Dibutyl Phthalate co-treated with butylbenzyl phthalate co-treated with diethyl phthalate co-treated with di-n-octyl phthalate co-treated with diisodecyl phthalate co-treated with diisononyl phthalate] results in increased expression of LSS mRNA (PMID 35739755)
- [diethyl phthalate co-treated with Diethylhexyl Phthalate co-treated with diisononyl phthalate co-treated with Dibutyl Phthalate co-treated with diisobutyl phthalate co-treated with butylbenzyl phthalate] affects the expression of MAFK mRNA (PMID 39150890)
- [diethyl phthalate co-treated with Diethylhexyl Phthalate co-treated with diisononyl phthalate co-treated with Dibutyl Phthalate co-treated with diisobutyl phthalate co-treated with butylbenzyl phthalate] affects the expression of MAGEE1 mRNA (PMID 39150890)
- [diethyl phthalate co-treated with Diethylhexyl Phthalate co-treated with diisononyl phthalate co-treated with Dibutyl Phthalate co-treated with diisobutyl phthalate co-treated with butylbenzyl phthalate] affects the expression of MAP2 mRNA (PMID 39150890)
- [bisphenol A co-treated with Diethylhexyl Phthalate co-treated with Dibutyl Phthalate co-treated with butylbenzyl phthalate co-treated with diethyl phthalate co-treated with di-n-octyl phthalate co-treated with diisodecyl phthalate co-treated with diisononyl phthalate] results in increased expression of MAPK1 protein (PMID 35739755)
- [bisphenol A co-treated with Diethylhexyl Phthalate co-treated with diethyl phthalate co-treated with diisononyl phthalate co-treated with di-n-octyl phthalate co-treated with Dibutyl Phthalate co-treated with butylbenzyl phthalate co-treated with diisodecyl phthalate] results in increased phosphorylation of MAPK1 protein (PMID 37364641)
- [bisphenol A co-treated with Diethylhexyl Phthalate co-treated with diethyl phthalate co-treated with diisononyl phthalate co-treated with di-n-octyl phthalate co-treated with Dibutyl Phthalate co-treated with butylbenzyl phthalate co-treated with diisodecyl phthalate] results in increased expression of MAPK14 protein (PMID 37364641)
- [bisphenol A co-treated with Diethylhexyl Phthalate co-treated with Dibutyl Phthalate co-treated with butylbenzyl phthalate co-treated with diethyl phthalate co-treated with di-n-octyl phthalate co-treated with diisodecyl phthalate co-treated with diisononyl phthalate] results in increased expression of MAPK3 protein (PMID 35739755)
- [bisphenol A co-treated with Diethylhexyl Phthalate co-treated with diethyl phthalate co-treated with diisononyl phthalate co-treated with di-n-octyl phthalate co-treated with Dibutyl Phthalate co-treated with butylbenzyl phthalate co-treated with diisodecyl phthalate] results in increased phosphorylation of MAPK3 protein (PMID 37364641)
- [diethyl phthalate co-treated with Diethylhexyl Phthalate co-treated with diisononyl phthalate co-treated with Dibutyl Phthalate co-treated with diisobutyl phthalate co-treated with butylbenzyl phthalate] affects the expression of MAPRE3 mRNA (PMID 39150890)
- [diethyl phthalate co-treated with Diethylhexyl Phthalate co-treated with diisononyl phthalate co-treated with Dibutyl Phthalate co-treated with diisobutyl phthalate co-treated with butylbenzyl phthalate] affects the expression of MBOAT1 mRNA (PMID 39150890)
- [diethyl phthalate co-treated with Diethylhexyl Phthalate co-treated with diisononyl phthalate co-treated with Dibutyl Phthalate co-treated with diisobutyl phthalate co-treated with butylbenzyl phthalate] affects the expression of MBOAT7 mRNA (PMID 39150890)
- [diethyl phthalate co-treated with Diethylhexyl Phthalate co-treated with diisononyl phthalate co-treated with Dibutyl Phthalate co-treated with diisobutyl phthalate co-treated with butylbenzyl phthalate] affects the expression of MCCC1 mRNA (PMID 39150890)
- [diethyl phthalate co-treated with Diethylhexyl Phthalate co-treated with diisononyl phthalate co-treated with Dibutyl Phthalate co-treated with diisobutyl phthalate co-treated with butylbenzyl phthalate] affects the expression of ME3 mRNA (PMID 39150890)
- [diethyl phthalate co-treated with Diethylhexyl Phthalate co-treated with diisononyl phthalate co-treated with Dibutyl Phthalate co-treated with diisobutyl phthalate co-treated with butylbenzyl phthalate] affects the expression of MEX3B mRNA (PMID 39150890)
- [diethyl phthalate co-treated with Diethylhexyl Phthalate co-treated with diisononyl phthalate co-treated with Dibutyl Phthalate co-treated with diisobutyl phthalate co-treated with butylbenzyl phthalate] affects the expression of MFSD4A mRNA (PMID 39150890)
- [diethyl phthalate co-treated with Diethylhexyl Phthalate co-treated with diisononyl phthalate co-treated with Dibutyl Phthalate co-treated with diisobutyl phthalate co-treated with butylbenzyl phthalate] results in increased expression of MGLL mRNA (PMID 39150890)
- [diethyl phthalate co-treated with Diethylhexyl Phthalate co-treated with diisononyl phthalate co-treated with Dibutyl Phthalate co-treated with diisobutyl phthalate co-treated with butylbenzyl phthalate] affects the expression of MGST1 mRNA (PMID 39150890)
- [diethyl phthalate co-treated with Diethylhexyl Phthalate co-treated with diisononyl phthalate co-treated with Dibutyl Phthalate co-treated with diisobutyl phthalate co-treated with butylbenzyl phthalate] results in increased expression of MKI67 protein (PMID 40323316)
- [diethyl phthalate co-treated with Diethylhexyl Phthalate co-treated with diisononyl phthalate co-treated with Dibutyl Phthalate co-treated with diisobutyl phthalate co-treated with butylbenzyl phthalate] affects the expression of MLXIPL mRNA (PMID 39150890)
- [diethyl phthalate co-treated with Diethylhexyl Phthalate co-treated with diisononyl phthalate co-treated with Dibutyl Phthalate co-treated with diisobutyl phthalate co-treated with butylbenzyl phthalate] affects the expression of MME mRNA (PMID 39150890)
- [diethyl phthalate co-treated with Diethylhexyl Phthalate co-treated with diisononyl phthalate co-treated with Dibutyl Phthalate co-treated with diisobutyl phthalate co-treated with butylbenzyl phthalate] affects the expression of MPP2 mRNA (PMID 39150890)
- [diethyl phthalate co-treated with Diethylhexyl Phthalate co-treated with diisononyl phthalate co-treated with Dibutyl Phthalate co-treated with diisobutyl phthalate co-treated with butylbenzyl phthalate] affects the expression of MPZL2 mRNA (PMID 39150890)
- [diethyl phthalate co-treated with Diethylhexyl Phthalate co-treated with diisononyl phthalate co-treated with Dibutyl Phthalate co-treated with diisobutyl phthalate co-treated with butylbenzyl phthalate] affects the expression of MRGBP mRNA (PMID 39150890)
- [diethyl phthalate co-treated with Diethylhexyl Phthalate co-treated with diisononyl phthalate co-treated with Dibutyl Phthalate co-treated with diisobutyl phthalate co-treated with butylbenzyl phthalate] affects the expression of MRPL1 mRNA (PMID 39150890)
- [diethyl phthalate co-treated with Diethylhexyl Phthalate co-treated with diisononyl phthalate co-treated with Dibutyl Phthalate co-treated with diisobutyl phthalate co-treated with butylbenzyl phthalate] affects the expression of MTSS2 mRNA (PMID 39150890)
- [diethyl phthalate co-treated with Diethylhexyl Phthalate co-treated with diisononyl phthalate co-treated with Dibutyl Phthalate co-treated with diisobutyl phthalate co-treated with butylbenzyl phthalate] affects the expression of MTUS1 mRNA (PMID 39150890)
- [diethyl phthalate co-treated with Diethylhexyl Phthalate co-treated with diisononyl phthalate co-treated with Dibutyl Phthalate co-treated with diisobutyl phthalate co-treated with butylbenzyl phthalate] results in increased expression of MUC1 mRNA (PMID 40323316)
